3alpha,7alpha-Dihydroxy-5beta-cholestane + Oxygen + 2 H+ + 2 Reduced adrenal ferredoxin <=> 3alpha,7alpha,26-Trihydroxy-5beta-cholestane + H2O + 2 Oxidized adrenal ferredoxin
KEGG reaction R04806

Equation:
3alpha,7alpha-Dihydroxy-5beta-cholestane + Oxygen + 2 H+ + 2 Reduced adrenal ferredoxin <=> 3alpha,7alpha,26-Trihydroxy-5beta-cholestane + H2O + 2 Oxidized adrenal ferredoxin

Compounds:
  H2O (C00001, H2O)
  Oxygen (C00007, O2)
  H+ (C00080, H)
  Reduced adrenal ferredoxin (C00662)
  Oxidized adrenal ferredoxin (C00667)
  3alpha,7alpha,26-Trihydroxy-5beta-cholestane (C05444, C27H48O3)
  3alpha,7alpha-Dihydroxy-5beta-cholestane (C05452, C27H48O2)

Substrate-product pairs:
  3alpha,7alpha,26-Trihydroxy-5beta-cholestane / 3alpha,7alpha-Dihydroxy-5beta-cholestane (RC01216)

Pathways:
  Primary bile acid biosynthesis (map00120)
  Metabolic pathways (map01100)

Modules:
  Bile acid biosynthesis, cholesterol => cholate/chenodeoxycholate (M00104)

Enzymes:
  cholestanetriol 26-monooxygenase (EC 1.14.15.15)

Orthologs:
  cholestanetriol 26-monooxygenase (CYP27A1, K00488): human CYP27A1
